MNXR101214: LPS2 18 1 18 2

Reaction: (9Z,12Z)-octadecadienoate (MNXM1108069) + Monoacylglycerol 2(homo sapiens C18:1) cytosol (MNXM147155) = Diacylglycerol (homo sapiens, C18:1, C18:2) (MNXM145897) + H2O (WATER)
Not balanced or not checked.

The same reaction in each source database:
- BiGG LPS2_18_1_18_2 (LPS2 18 1 18 2): H+ + Linoleic acid (all cis C18:2) n-6 + Monoacylglycerol 2(homo sapiens C18:1) cytosol = H2O H2O + Diacylglycerol (homo sapiens, C18:1, C18:2)
